STRING protein network analysis of the altered SLOS proteome
Altered Cerebrospinal Fluid Proteins in Smith-Lemli-Opitz Syndrome. Wenping Li, et al. J Proteome Res. 2025 Aug 01;24(8). PMC12329766, F3

STRING protein network analysis was conducted using the differentially expressed proteins in all SLOS individuals. Altered proteins involved in the “Granin family,” “Reelin signaling pathway,” “Cholesterol binding,” and “Cholesterol transfer activity” are highlighted

Automatic matches of the figure's words to Homo sapiens gene names (unchecked): LGALS7B, APLP1, CST3, KLK6, TTR, LRP1, CPE, COL1A1, CA1, APOA4, NPTXR, APP, RELN, PTGDS, CLSTN1, APOE, CADM3, ORM1, HP, MB, PON1, PPIB, CDH13, SPARC, SCG2, COL6A1, APOD, APOB, APOA1, APOA2, FGA, FGG, FGB, SERPINF1, KNG1, SERPINA1, LSAMP, SERPINI1, ITIH4, FAM3C, SOD1, CHGB, CHGA, VGF, IGF2, IGFALS, SIRPA, PTPRS, OGN, CFH, C3, B4GAT1, LRG1, C5, NRCAM, CFB, PAM, PSAP, KRT1, PTPRG, SPARCL1, A1BG, CD99L2, KRT10, CACNA2D1, CLEC3B, SERPINA3, KRT9, PEBP4, NELL2
